EC 1.1.2.5: D-lactate dehydrogenase (cytochrome c-553) (BRENDA)
Reaction: (R)-lactate + 2 ferricytochrome c-553 = pyruvate + 2 ferrocytochrome c-553 + 2 H+
Class: Oxidoreductases > Acting on the CH-OH group of donors > With a cytochrome as acceptor
Synonyms: D-lactate:ferricytochrome C-553 oxidoreductase
KEGG pathways: Pyruvate metabolism
MetaCyc pathways: lactate fermentation to acetate, CO2 and hydrogen (Desulfovibrionales)

Protein:
- Desulfovibrio vulgaris [Ogata 1981]

Natural substrates and products:
- D-lactate + ferricytochrome c-553 -> pyruvate + ferrocytochrome c-553 (starting enzyme for carbon and energy metabolism); Desulfovibrio vulgaris [Ogata 1981]

Substrates and products:
- no activity with: NAD+, NADP+, FAD, FMN, cytochrome C3 and O2. Enzyme does not have any diaphorase activity; Desulfovibrio vulgaris [Ogata 1981]
- D-lactate + 1-methoxyphenazinium methyl sulfate -> pyruvate + ?; Desulfovibrio vulgaris [Ogata 1981]
- D-lactate + 2,6-dichlorophenolindophenol -> pyruvate + ?; Desulfovibrio vulgaris [Ogata 1981]
- D-lactate + 2-(p-iodophenyl)-3-(p-nitrophenyl)-5-phenyltetrazolium chloride -> pyruvate + ?; Desulfovibrio vulgaris [Ogata 1981]
- D-lactate + ferricyanide -> pyruvate + ferrocyanide; Desulfovibrio vulgaris [Ogata 1981]
- D-lactate + ferricytochrome c-553 -> pyruvate + ferrocytochrome c-553; Desulfovibrio vulgaris [Ogata 1981]
- D-lactate + methylene blue -> pyruvate + ?; Desulfovibrio vulgaris [Ogata 1981]
- D-lactate + nitrotetrazolium blue -> pyruvate + ?; Desulfovibrio vulgaris [Ogata 1981]
- DL-2-hydroxybutyrate + ferricytochrome c-553 -> 2-ketobutyrate + ferrocytochrome c-553; Desulfovibrio vulgaris [Ogata 1981]

Cofactors:
- Ferricytochrome c-553; Desulfovibrio vulgaris [Ogata 1981]

Activators (+):
- EDTA (slight stimulation); Desulfovibrio vulgaris [Ogata 1981]

Inhibitors (-):
- 1,10-phenanthroline; Desulfovibrio vulgaris [Ogata 1981]
- cyanide; Desulfovibrio vulgaris [Ogata 1981]
- PCMB; Desulfovibrio vulgaris [Ogata 1981]

KM:
- 0.8 mM for D-lactate; Desulfovibrio vulgaris [Ogata 1981]
- 2.4 mM for DL-2-hydroxybutyrate; Desulfovibrio vulgaris [Ogata 1981]

pH optimum:
- 8 (D-lactate + nitrotetrazolium blue); Desulfovibrio vulgaris [Ogata 1981]

pH range:
- 7-9 (pH 7.0: about 50% of maximal activity, pH 9.0: about 80% of maximal activity, D-lactate + nitrotetrazolium blue); Desulfovibrio vulgaris [Ogata 1981]

Storage:
- -20°C, 2 days, 20% loss of activity; Desulfovibrio vulgaris [Ogata 1981]
- 4°C, 0.1 M Tris-HCl, pH 7.3, 2 days, 20% loss of activity; Desulfovibrio vulgaris [Ogata 1981]

Purification:
- partially; Desulfovibrio vulgaris [Ogata 1981]

References:
[Ogata 1981] Ogata, M.; Arihara, K.; Yagi, T. D-Lactate dehydrogenase of Desulfovibrio vulgaris (1981), J. Biochem., 89, 1423-1431.